Data on one enzyme class from the literature (BRENDA)
Reaction: proteolytic cleavage of polypeptides, preferential cleavage site: Arg-

Reaction and mechanism:
- proteolytic cleavage of polypeptides, preferential cleavage site: Arg- (enzyme is trypsin-like a serine protease); Homo sapiens [Mitsui 2000]

Natural substrates and products:
- polypeptide + H2O -> peptides; Homo sapiens [Mitsui 2000]

Substrates and products:
- kallikrein 11 is able to degrade itself; Homo sapiens [Sano 2007]
- acetyl-Arg-Arg-4-methyl-coumaryl-7-amide + H2O -> acetyl-Arg-Arg + 7-amino-4-methylcoumarin (recombinant enzyme); Homo sapiens [Mitsui 2000]
- acetyl-Phe-Arg-4-methyl-coumaryl-7-amide + H2O -> acetyl-Phe-Arg + 7-amino-4-methylcoumarin (best substrate); Homo sapiens [Mitsui 2000]
- acetyl-Phe-Arg-4-methyl-coumaryl-7-amide + H2O -> acetyl-Phe-Arg + 7-amino-4-methylcoumarin (recombinant enzyme); Homo sapiens [Mitsui 2000]
- Arg-4-methyl-coumaryl-7-amide + H2O -> Arg + 7-amino-4-methylcoumarin (recombinant enzyme); Homo sapiens [Mitsui 2000]
- benzyl-Arg-4-methyl-coumaryl-7-amide + H2O -> benzyl-Arg + 7-amino-4-methylcoumarin (recombinant enzyme); Homo sapiens [Mitsui 2000]
- benzyl-Phe-Arg-4-methyl-coumaryl-7-amide + H2O -> benzyl-Phe-Arg + 7-amino-4-methylcoumarin (recombinant enzyme); Homo sapiens [Mitsui 2000]
- benzyloxycarbonyl-Gln-Ala-Arg-4-methyl-coumaryl-7-amide + H2O -> benzyloxycarbonyl-Gln-Ala-Arg + 7-amino-4-methylcoumarin (recombinant enzyme); Homo sapiens [Mitsui 2000]
- benzyloxycarbonyl-Phe-Ser-Arg-4-methyl-coumaryl-7-amide + H2O -> benzyloxycarbonyl-Phe-Ser-Arg + 7-amino-4-methylcoumarin (recombinant enzyme); Homo sapiens [Mitsui 2000]
- benzyloxycarbonyl-Val-Leu-Lys-4-methyl-coumaryl-7-amide + H2O -> benzyloxycarbonyl-Val-Leu-Lys + 7-amino-4-methylcoumarin (recombinant enzyme); Homo sapiens [Mitsui 2000]
- benzyloxycarbonyl-Val-Pro-Arg-4-methyl-coumaryl-7-amide + H2O -> benzyloxycarbonyl-Val-Pro-Arg + 7-amino-4-methylcoumarin (recombinant enzyme); Homo sapiens [Mitsui 2000]
- Gln-Ala-Arg-7-amido-4-methylcoumarin + H2O -> Gln-Ala-Arg + 7-amino-4-methylcoumarin; Homo sapiens [Luo 2006]
- Gly-Pro-Arg-7-amido-4-methylcoumarin + H2O -> Gly-Pro-Arg + 7-amino-4-methylcoumarin; Homo sapiens [Luo 2006]
- insulin-like growth factor-binding protein 3 + H2O -> ? (insulin-like growth factor-binding protein 3 is cleaved into 3 fragments of 25000, 20000 and 17000 Da length, respectively); Homo sapiens [Sano 2007]
- Phe-Ser-Arg-7-amido-4-methylcoumarin + H2O -> Phe-Ser-Arg + 7-amino-4-methylcoumarin; Homo sapiens [Luo 2006]
- Pro-Phe-Arg-4-methyl-coumaryl-7-amide + H2O -> Pro-Phe-Arg + 7-amino-4-methylcoumarin (recombinant enzyme); Homo sapiens [Mitsui 2000]
- Pro-Phe-Arg-7-amido-4-methylcoumarin + H2O -> Pro-Phe-Arg + 7-amino-4-methylcoumarin; Homo sapiens [Luo 2006]
- Pyr-Gly-Arg-4-methyl-coumaryl-7-amide + H2O -> Pyr-Gly-Arg + 7-amino-4-methylcoumarin (recombinant enzyme); Homo sapiens [Mitsui 2000]
- Val-Pro-Arg-7-amido-4-methylcoumarin + H2O -> Val-Pro-Arg + 7-amino-4-methylcoumarin; Homo sapiens [Luo 2006]

Inhibitors (-):
- amidinophenylmethansulfonylfluorid (complete inhibition at 2.5 microM); Homo sapiens [Luo 2006]
- Aprotinin (30% inhibition at 2.5 mM); Homo sapiens [Luo 2006]
- benzamidine (40% inhibition at 2.5 mM); Homo sapiens [Luo 2006]
- Phenylmethylsulfonylfluoride (20 mM); Homo sapiens [Sano 2007]

KM:
- 0.27 mM for Gln-Ala-Arg-7-amido-4-methylcoumarin (20 mM Tris, 150 mM NaCl, 0.01% Tween 20, pH 7.5, 37°C); Homo sapiens [Luo 2006]
- 0.28 mM for Val-Pro-Arg-7-amido-4-methylcoumarin (20 mM Tris, 150 mM NaCl, 0.01% Tween 20, pH 7.5, 37°C); Homo sapiens [Luo 2006]
- 0.44 mM for Phe-Ser-Arg-7-amido-4-methylcoumarin (20 mM Tris, 150 mM NaCl, 0.01% Tween 20, pH 7.5, 37°C); Homo sapiens [Luo 2006]
- 0.53 mM for Pro-Phe-Arg-7-amido-4-methylcoumarin (20 mM Tris, 150 mM NaCl, 0.01% Tween 20, pH 7.5, 37°C); Homo sapiens [Luo 2006]
- 1.18 mM for Gly-Pro-Arg-7-amido-4-methylcoumarin (20 mM Tris, 150 mM NaCl, 0.01% Tween 20, pH 7.5, 37°C); Homo sapiens [Luo 2006]

kcat:
- 0.21 s-1 for Gly-Pro-Arg-7-amido-4-methylcoumarin (20 mM Tris, 150 mM NaCl, 0.01% Tween 20 (pH7.5), 37°C); Homo sapiens [Luo 2006]
- 0.23 s-1 for Gln-Ala-Arg-7-amido-4-methylcoumarin (20 mM Tris, 150 mM NaCl, 0.01% Tween 20 (pH7.5), 37°C); Homo sapiens [Luo 2006]
- 0.39 s-1 for Phe-Ser-Arg-7-amido-4-methylcoumarin (20 mM Tris, 150 mM NaCl, 0.01% Tween 20 (pH7.5), 37°C); Homo sapiens [Luo 2006]
- 0.45 s-1 for Val-Pro-Arg-7-amido-4-methylcoumarin (20 mM Tris, 150 mM NaCl, 0.01% Tween 20 (pH7.5), 37°C); Homo sapiens [Luo 2006]
- 1.86 s-1 for Pro-Phe-Arg-7-amido-4-methylcoumarin (20 mM Tris, 150 mM NaCl, 0.01% Tween 20 (pH7.5), 37°C); Homo sapiens [Luo 2006]

Expression:
- down-regulated (kallikrein 11 expression is significantly decreased in gastric cancer compared with that in normal gastric mucosa); Homo sapiens [Wen 2011]
- down-regulated (kallikrein-related peptidase 11 expression is decreased in prostate cancer cells compared to normal/benign prostate cells); Homo sapiens [Jamaspishvili 2011]
- down-regulated (regarding prostate-type KLK11, there is a significant association between lower expression and higher tumor stage); Homo sapiens [Bi 2010]
- up-regulated (both isoforms of KLK11 (prostate-type and brain-type) are significantly higher in cancer tissues compared with their normal counterparts); Homo sapiens [Bi 2010]

Localisation:
- extracellular (secretion into the medium); Homo sapiens [Mitsui 2000]
- Golgi apparatus (isozyme 2); Homo sapiens [Mitsui 2006]

Source tissue:
- adrenal gland (expression revealed by immunohistochemistry); Homo sapiens [Petraki 2006]
- apocrine gland (expression revealed by immunohistochemistry); Homo sapiens [Petraki 2006]
- bile duct epithelium (expression revealed by immunohistochemistry); Homo sapiens [Petraki 2006]
- BPH cell; Homo sapiens [Jamaspishvili 2011]
- brain; Homo sapiens [Bi 2010]
- brain (brain-type isozyme, secreted into the medium); Homo sapiens [Mitsui 2000]
- breast cancer cell line (KLK11 is upregulated by estrogens, dexamethasone, androgens and progestins in breast cancer cell lines); Homo sapiens [Shaw 2008]
- breast carcinoma cell; Homo sapiens [Sano 2007]
- breast epithelium (expression revealed by immunohistochemistry); Homo sapiens [Petraki 2006]
- bronchial epithelium (expression revealed by immunohistochemistry); Homo sapiens [Petraki 2006]
- bronchioalveolar carcinoma cell (decreased mRNA level compared to nonmalignant lung tissue); Homo sapiens [Sasaki 2006]
- cerebral cortex (expression revealed by immunohistochemistry); Homo sapiens [Petraki 2006]
- cervical cancer cell line (KLK11 is upregulated by estrogens in cervical cancer cell lines but downregulated by dexamethasone); Homo sapiens [Shaw 2008]
- cervical epithelium (expression revealed by immunohistochemistry); Homo sapiens [Petraki 2006]
- choroid plexus (expression revealed by immunohistochemistry); Homo sapiens [Petraki 2006]
- eccrine sweat gland (expression revealed by immunohistochemistry); Homo sapiens [Petraki 2006]
- ejaculatory duct epithelium (expression revealed by immunohistochemistry); Homo sapiens [Petraki 2006]
- endometrium; Sus scrofa [Fernando 2006]
- epithelium (prostate); Homo sapiens [Mitsui 2000]
- esophagus (expression revealed by immunohistochemistry); Homo sapiens [Petraki 2006]
- gall bladder epithelium (expression revealed by immunohistochemistry); Homo sapiens [Petraki 2006]
- ganglion (expression revealed by immunohistochemistry); Homo sapiens [Petraki 2006]
- gastric cancer cell; Homo sapiens [Wen 2011]
- gastric mucosa; Homo sapiens [Wen 2011]
- glial cell (expression revealed by immunohistochemistry); Homo sapiens [Petraki 2006]
- heart (brain-type isozyme); Homo sapiens [Mitsui 2000]
- hippocampus (especially expressed in pyramidal neurons); Homo sapiens [Mitsui 2000]
- hippocampus (isozyme 1); Homo sapiens [Mitsui 2006]
- KP-N-YN cell; Homo sapiens [Mitsui 2006]
- Langerhans cell (expression revealed by immunohistochemistry); Homo sapiens [Petraki 2006]
- Leydig cell (expression revealed by immunohistochemistry); Homo sapiens [Petraki 2006]
- lung (gene expression,no significant difference to cancerous tissue); Homo sapiens [Planque 2006]
- lung (prostate-type isozyme); Homo sapiens [Mitsui 2000]
- lung adenocarcinoma cell (decreased mRNA level compared to nonmalignant lung tissue); Homo sapiens [Sasaki 2006]
- lung cancer cell (gene expression, no significant difference to non-cancerous tissue); Homo sapiens [Planque 2006]
- mammary gland; Homo sapiens [Sano 2007]
- MCF-7 cell; Homo sapiens [Sano 2007]
- MDA-MB-231 cell; Homo sapiens [Sano 2007]
- MDA-MB-468 cell; Homo sapiens [Sano 2007]
- nerve (expression revealed by immunohistochemistry); Homo sapiens [Petraki 2006]
- neuroblastoma cell line; Homo sapiens [Mitsui 2006]
- neuron (expression revealed by immunohistochemistry); Homo sapiens [Petraki 2006]
- neuron (pyramidal, hippocampus); Homo sapiens [Mitsui 2000]
- non-small cell lung cancer cell (patients with a high enzyme activity have a longer longer overall survival and progression free survival, expression analysis in 138 cancer samples and 40 healthy controls); Homo sapiens [Xu 2014]
- ovary (expression revealed by immunohistochemistry); Homo sapiens [Petraki 2006]
- ovary cancer cell (gene expression); Homo sapiens [Diamandis 2004]
- parathyroid gland (expression revealed by immunohistochemistry); Homo sapiens [Petraki 2006]
- pericardium (expression revealed by immunohistochemistry); Homo sapiens [Petraki 2006]
- peritoneum (expression revealed by immunohistochemistry); Homo sapiens [Petraki 2006]
- pleura (expression revealed by immunohistochemistry); Homo sapiens [Petraki 2006]
- prostate (especially expressed in secretory epithelial cells); Homo sapiens [Mitsui 2000]
- prostate (prostate-type isozyme, secreted into the medium); Homo sapiens [Mitsui 2000]
- prostate cancer cell; Homo sapiens [Stephan 2006, Bi 2010, Jamaspishvili 2011]
- prostate cancer cell (higher levels of kallikrein 11 compared to non-cancerous cells); Homo sapiens [Scorilas 2006]
- prostate cancer cell (increased mRNA level compared to non-cancerous cells); Homo sapiens [Stavropoulou 2005]
- prostate cancer cell line; Homo sapiens [Jamaspishvili 2011]
- prostate gland; Homo sapiens [Jamaspishvili 2011]
- prostate gland (isozyme 2); Homo sapiens [Mitsui 2006]
- rectal carcinoma cell (overexpression of human kallikrein 11 is associated with poor prognosis in patients with low rectal carcinoma); Homo sapiens [Yu 2010]
- respiratory epithelium (expression revealed by immunohistochemistry); Homo sapiens [Petraki 2006]
- salivary gland (expression revealed by immunohistochemistry); Homo sapiens [Petraki 2006]
- seminal plasma; Homo sapiens [Luo 2006]
- seminal vesicle (expression revealed by immunohistochemistry); Homo sapiens [Petraki 2006]
- serum; Homo sapiens [McIntosh 2007]
- spermatheca (expression revealed by immunohistochemistry); Homo sapiens [Petraki 2006]
- submucosa (expression revealed by immunohistochemistry); Homo sapiens [Petraki 2006]
- T-47D cell; Homo sapiens [Sano 2007]
- thymus (expression revealed by immunohistochemistry); Homo sapiens [Petraki 2006]
- tonsil (expression revealed by immunohistochemistry); Homo sapiens [Petraki 2006]
- urethra (expression revealed by immunohistochemistry); Homo sapiens [Petraki 2006]
- urothelium (expression revealed by immunohistochemistry); Homo sapiens [Petraki 2006]

Post-translational modification:
- glycoprotein (4 possible glycosylation sites); Homo sapiens [Mitsui 2000]

Subunits:
- x * 40000, SDS-PAGE; Homo sapiens [Mitsui 2000]
- x * 44000, SDS-PAGE; Homo sapiens [Mitsui 2000]
- monomer (SDS-PAGE); Homo sapiens [Luo 2006]

Molecular weight:
- 40000 Da (SDS-PAGE); Homo sapiens [Luo 2006]
- 40000 Da (x * 40000, SDS-PAGE); Homo sapiens [Mitsui 2000]
- 44000 Da (x * 44000, SDS-PAGE); Homo sapiens [Mitsui 2000]

pH optimum:
- 7.5; Homo sapiens [Luo 2006]
- 8 (assay at); Homo sapiens [Mitsui 2000]

Cloning:
- expressed in Neuro2a cells; Homo sapiens [Mitsui 2006]
- gene KLK11, identical to gene TLSP or PRSS20, splicing variant 1, prostate-type isozyme, DNA sequence determination and analysis, transient expression of Myc-His-tagged enzyme in COS-7 cells, expression as fusion protein with trypsinogen signal peptide followed by a His-tag in insect cells via baculovirus infection; Homo sapiens [Mitsui 2000]
- gene KLK11, splicing variant 2, brain-type isozyme, DNA sequence determination and analysis, transient expression of Myc-His-tagged enzyme in COS-7 cells, expression as fusion protein with trypsinogen signal peptide followed by a His-tag in insect cells via baculovirus infection; Homo sapiens [Mitsui 2000]
- molecular cloning of four novel splice variants of the human KLK11 gene, discovered by combining 3' rapid amplification of cDNA ends (3' RACE), NGS technology, advanced bioinformatic analysis, and Sanger sequencing; Homo sapiens [Adamopoulos 2018]

Purification:
- to homogeneity by immunoaffinity chromatography and high-performance liquid chromatography; Homo sapiens [Luo 2006]

Application:
- diagnostics (KLK11 splice variants represent potential cancer biomarkers); Homo sapiens [Adamopoulos 2018]
- diagnostics (elevated tumor tissue protein expression levels of kallikrein-related peptidases KLK10 and KLK11 are associated with a favorable prognosis in advanced high-grade serous ovarian cancer patients); Homo sapiens [Geng 2018]
- diagnostics (the measurement of kallikrein-related peptidase 11, KLK11, might be a useful diagnostic and prognostic test for non-small cell lung cancer patients. Patients with a high enzyme activity have a longer longer overall survival and progression free survival); Homo sapiens [Xu 2014]
- medicine (K11 is a serum marker for the diagnosis of ovarian carcinoma); Homo sapiens [McIntosh 2007]
- medicine (KLK11 mRNA may serve as a marker to discriminate between benign prostatic hyperplasia and prostate cancer); Homo sapiens [Scorilas 2006]
- medicine (negative kallikrein 11 expression is associated with nearly 5fold increased risk of distant metastasis after curative gastrectomy in gastric cancer patients. Kallikrein 11 expression is a significant independent prognostic factor for disease-free survival and overall survival in gastric cancer patients); Homo sapiens [Wen 2011]
- medicine (overexpression of human kallikrein 11 is associated with poor prognosis in patients with low rectal carcinoma); Homo sapiens [Yu 2010]
- medicine (the down-regulation of KLK11 gene in advanced and more aggressive tumors opens the feasibility of being used as biomarker distinguishing the tumor aggressiveness and prognostic indicators for human prostate cancer); Homo sapiens [Bi 2010]

Enzyme: EC 3.4.21.B42: hippostasin.
Class: Hydrolases > Acting on peptide bonds (peptidases) > Serine endopeptidases
Synonyms: brain-type KLK11, GK-11, glandular kallikrein K11, hippostatin, hK11, human kallikrein 11, kallikrein 11, kallikrein-like protease, kallikrein-related peptidase 11, KLK11, prostate-type KLK11, S01.257, tissue kallikrein, tissue kallikrein 11, TLSP
Protein:
- Homo sapiens, Sus scrofa [Petraki 2006, Planque 2006, Scorilas 2006, Diamandis 2004, Stavropoulou 2005, Sasaki 2006, McIntosh 2007, Fernando 2006, Bi 2010, Wen 2011, Jamaspishvili 2011]
- KLK11 (Q9UBX7); Homo sapiens [Luo 2006, Stephan 2006, Mitsui 2006, Sano 2007, Shaw 2008, Yu 2010, Xu 2014, Geng 2018, Adamopoulos 2018]
- KLK11 (Q9UBX7) (KLK11 (Q9UBX7): prostate-type isozyme; KLK11 (Q9UBX7): splicing variant 1; KLK11 (Q9UBX7): brain-type isozyme; KLK11 (Q9UBX7): splicing variant 2); Homo sapiens [Mitsui 2000]
- Klk1b11 (P15946) (gene KLK11, glandular kallkrein K11 precursor); Mus musculus [Boeckmann 2003]
Names used:
- brain-type KLK11 (isoform); Homo sapiens [Bi 2010]
- GK-11; Mus musculus [Boeckmann 2003]
- glandular kallikrein K11; Mus musculus [Boeckmann 2003]
- hippostatin; Homo sapiens [Scorilas 2006]
- hK11; Homo sapiens [Petraki 2006, Planque 2006, Scorilas 2006, Diamandis 2004, Luo 2006, Stavropoulou 2005, Sasaki 2006, Yu 2010]
- human kallikrein 11; Homo sapiens [Petraki 2006, Planque 2006, Scorilas 2006, Diamandis 2004, Luo 2006, Stavropoulou 2005, Sasaki 2006]
- kallikrein 11; Homo sapiens [Stephan 2006, McIntosh 2007, Sano 2007, Bi 2010]
- kallikrein-like protease; Homo sapiens [Mitsui 2000]
- kallikrein-related peptidase 11; Homo sapiens [Wen 2011, Jamaspishvili 2011, Xu 2014]
- KLK11; Homo sapiens [Scorilas 2006, Mitsui 2006, Bi 2010, Wen 2011, Jamaspishvili 2011, Xu 2014, Geng 2018, Adamopoulos 2018]
- prostate-type KLK11 (isoform); Homo sapiens [Bi 2010]
- tissue kallikrein; Mus musculus [Boeckmann 2003]
- tissue kallikrein 11; Homo sapiens, Sus scrofa [Mitsui 2006, Fernando 2006]
- TLSP; Homo sapiens [Mitsui 2000, Scorilas 2006]

References:
[Boeckmann 2003] Boeckmann, B.; Bairoch, A.; Apweiler, R.; Blatter, M.C.; Estreicher, A.; Gasteiger, E.; Martin M.J.; Michoud, K.; O'Donovan, C.; Phan, I.; Pilbout, S.; Schneider, M. The SWISS-PROT protein knowledgebase and its supplement TrEMBL (2003), Nucleic Acids Res., 31, 365-370.
[Mitsui 2000] Mitsui, S.; Yamada, T.; Okui, A.; Kominami, K.; Uemura, H.; Yamaguchi, N. A novel isoform of a kallikrein-like protease, TLSP/hippostasin, (PRSS20), is expressed in the human brain and prostate (2000), Biochem. Biophys. Res. Commun., 272, 205-211.
[Petraki 2006] Petraki, C.D.; Papanastasiou, P.A.; Karavana, V.N.; Diamandis, E.P. Cellular distribution of human tissue kallikreins: immunohistochemical localization (2006), Biol. Chem., 387, 653-663.
[Planque 2006] Planque, C.; Ainciburu, M.; Heuze-Vourch, N.; Regina, S.; de Monte, M.; Courty, Y. Expression of the human kallikrein genes 10 (KLK10) and 11 (KLK11) in cancerous and non-cancerous lung tissues (2006), Biol. Chem., 387, 783-788.
[Scorilas 2006] Scorilas, A.; Gregorakis, A.K. mRNA expression analysis of human kallikrein 11 (KLK11) may be useful in the discrimination of benign prostatic hyperplasia from prostate cancer after needle prostate biopsy (2006), Biol. Chem., 387, 789-793.
[Diamandis 2004] Diamandis, E.P.; Borgono, C.A.; Scorilas, A.; Harbeck, N.; Dorn, J.; Schmitt, M. Human kallikrein 11: an indicator of favorable prognosis in ovarian cancer patients (2004), Clin. Biochem., 37, 823-829.
[Luo 2006] Luo, L.Y.; Shan, S.J.; Elliott, M.B.; Soosaipillai, A.; Diamandis, E.P. Purification and characterization of human kallikrein 11, a candidate prostate and ovarian cancer biomarker, from seminal plasma (2006), Clin. Cancer Res., 12, 742-750.
[Stavropoulou 2005] Stavropoulou, P.; Gregorakis, A.K.; Plebani, M.; Scorilas, A. Expression analysis and prognostic significance of human kallikrein 11 in prostate cancer (2005), Clin. Chim. Acta, 357, 190-195.
[Sasaki 2006] Sasaki, H.; Kawano, O.; Endo, K.; Suzuki, E.; Haneda, H.; Yukiue, H.; Kobayashi, Y.; Yano, M.; Fujii, Y. Decreased kallikrein 11 messenger RNA expression in lung cancer (2006), Clin. Lung Cancer, 8, 45-48.
[Stephan 2006] Stephan, C.; Meyer, H.A.; Cammann, H.; Nakamura, T.; Diamandis, E.P.; Jung, K. Improved prostate cancer detection with a human kallikrein 11 and percentage free PSA-based artificial neural network (2006), Biol. Chem., 387, 801-805.
[McIntosh 2007] McIntosh, M.W.; Liu, Y.; Drescher, C.; Urban, N.; Diamandis, E.P. Validation and characterization of human kallikrein 11 as a serum marker for diagnosis of ovarian carcinoma (2007), Clin. Cancer Res., 13, 4422-4428.
[Mitsui 2006] Mitsui, S.; Nakamura, T.; Okui, A.; Kominami, K.; Uemura, H.; Yamaguchi, N. Multiple promoters regulate tissue-specific alternative splicing of the human kallikrein gene, KLK11/hippostasin (2006), FEBS J., 273, 3678-3686.
[Sano 2007] Sano, A.; Sangai, T.; Maeda, H.; Nakamura, M.; Hasebe, T.; Ochiai, A. Kallikrein 11 expressed in human breast cancer cells releases insulin-like growth factor through degradation of IGFBP-3 (2007), Int. J. Oncol., 30, 1493-1498.
[Fernando 2006] Fernando, S.C.; Buck, J.S.; Ashworth, M.D.; Ross, J.W.; Geisert, R.D.; DeSilva, U. Porcine endometrial and conceptus tissue kallikrein 1, 4, 11, and 14 gene expression (2006), Reproduction, 132, 939-947.
[Shaw 2008] Shaw, J.L.; Diamandis, E.P. Regulation of human tissue kallikrein-related peptidase expression by steroid hormones in 32 cell lines (2008), Biol. Chem., 389, 1409-1419.
[Yu 2010] Yu, X.; Tang, H.Y.; Li, X.R.; He, X.W.; Xiang, K.M. Over-expression of human kallikrein 11 is associated with poor prognosis in patients with low rectal carcinoma (2010), Med. Oncol., 27, 40-44.
[Bi 2010] Bi, X.; He, H.; Ye, Y.; Dai, Q.; Han, Z.; Liang, Y.; Zhong, W. Association of TMPRSS2 and KLK11 gene expression levels with clinical progression of human prostate cancer (2010), Med. Oncol., 27, 145-151.
[Wen 2011] Wen, Y.G.; Wang, Q.; Zhou, C.Z.; Yan, D.W.; Qiu, G.Q.; Yang, C.; Tang, H.M.; Peng, Z.H. Identification and validation of Kallikrein-ralated peptidase 11 as a novel prognostic marker of gastric cancer based on immunohistochemistry (2011), J. Surg. Oncol., 104, 516-524.
[Jamaspishvili 2011] Jamaspishvili, T.; Scorilas, A.; Kral, M.; Khomeriki, I.; Kurfurstova, D.; Kolar, Z.; Bouchal, J. Immunohistochemical localization and analysis of kallikrein-related peptidase 7 and 11 expression in paired cancer and benign foci in prostate cancer patients (2011), Neoplasma, 58, 298-303.
[Xu 2014] Xu, C.H.; Zhang, Y.; Yu, L.K. The diagnostic and prognostic value of serum human kallikrein-related peptidases 11 in non-small cell lung cancer (2014), Tumour Biol., 35, 5199-5203.
[Geng 2018] Geng, X.; Liu, Y.; Dreyer, T.; Bronger, H.; Drecoll, E.; Magdolen, V.; Dorn, J. Elevated tumor tissue protein expression levels of kallikrein-related peptidases KLK10 and KLK11 are associated with a better prognosis in advanced high-grade serous ovarian cancer patients (2018), Am. J. Cancer Res., 8, 1856-1864 .
[Adamopoulos 2018] Adamopoulos, P.G.; Kontos, C.K.; Scorilas, A. Novel splice variants of the human kallikrein-related peptidases 11 (KLK11) and 12 (KLK12), unraveled by next-generation sequencing technology (2018), Biol. Chem., 399, 1065-1071 .